tsc2 (ZFIN:ZDB-GENE-030131-2702)
Organism: Danio rerio
Type: Gene Ontology causal activity model

Annotated activities:
- tsc2 acts causally upstream of or within intestinal epithelial cell differentiation [PMID 20925120]
- tsc2 acts causally upstream of or within regulation of action potential firing pattern [PMID 28888969]
- tsc2 acts causally upstream of or within negative regulation of TOR signaling [PMID 20959633]